Category: Outer dynein arm docking complex subunits
Organism: Homo sapiens
Source: HGNC, mainclass

Members (5):
- CLXN, ODAD1, ODAD2, ODAD3, ODAD4